A KEGG ortholog group

Name of this ortholog: uncharacterized protein
KEGG ortholog K06951
